Curated chemical-gene interactions, Comparative Toxicogenomics Database
Organism: Cavia porcellus

Effects on cell and tissue processes:
- the compound inhibits the reaction [Leukotriene C4 results in increased smooth muscle contraction], in Ileum (PMID 22311975)

Compound: tablysin-15, Tabanus yao (MeSH C561917)
